Text mining of the figure suggests these Homo sapiens genes: XBP1, XBP1P1, TRAF2, TANK, HSPA1A, HSPA1B, MAPK8, MAPK9, MAPK10, DDIT3

Caption: IRE1 pathway under viral infection. In addition to mediating Xbp1 mRNA splicing, studies demonstrated that Ire1 activates RIDD to promote the degradation of mRNAs encoding ER-targeted proteins to reduce the load of ER client proteins during ER stress. The mammalian IRE1–TRAF2–JNK pathway, independent of XBP1 splicing, may lead to the activation of apoptosis after prolonged ER stress. HCV and its structural proteins E1 and E2 play an important role in the activation of the IRE1–XBP1–ERAD pathway. Overexpression of ORF2 of HEV can upregulate antiapoptotic protein Hsp72 to activate XBP1 splicing. However, further study is required to determine whether HEV infection can activate XBP1 via Hsp72. DENV2 infection activates CHOP and GADD34 expression downstream of IRE1–XBP1 signaling. However, apoptosis activation by JNK, but not CHOP, is essential for DENV2 infection.
Paper: ER stress, autophagy, and RNA viruses. Jia-Rong Jheng, et al. Front Microbiol. 2014;5:388. PMC4122171, F4
Pathway figure: IRE1 pathway under viral infection
